Regulated entity: DTYMK
Type: protein
Organism: Homo sapiens
Identifier: P23919
Protein name: Thymidylate kinase

Curated causal relations that act on it:
FZR1 (Fizzy-related protein homolog) destabilizes DTYMK by binding.
  Evidence (PMID 16103219; Homo sapiens, HeLa cell): We demonstrate that TMPK is recognized and degraded by APC/C-Cdc20/Cdh1-mediated pathways from mitosis to the early G1 phase, whereas TK1 is targeted for degradation by APC/C-Cdh1 after mitotic exit.

APC-c (complex: CDC27, CDC16, CDC26, ANAPC13, ANAPC1, ANAPC11, CDC23, ANAPC7, ANAPC5, ANAPC4, ANAPC2, ANAPC10) destabilizes DTYMK by polyubiquitination.
  Evidence (PMID 16103219; Homo sapiens, HeLa cell): We demonstrate that TMPK is recognized and degraded by APC/C-Cdc20/Cdh1-mediated pathways from mitosis to the early G1 phase, whereas TK1 is targeted for degradation by APC/C-Cdh1 after mitotic exit.